KLRD1: pathway-derived functional interactions
Reactome functional interaction network. Organism: Homo sapiens.

- KLRD1 acts on [activation] PTPN11.
- KLRD1 acts on [catalysis] BTK, GRAP2, GRB2, LAT, LCP2, PLCG1, PLCG2, SHC1, SOS1, VAV2, VAV3.
- KLRD1 is acted on by [catalysis, same complex, shared input] FYN, LCK.
- KLRD1 is functionally linked, without direction, to [same complex, shared input] B2M, HLA-A, HLA-E, KLRC1, PIK3CA, PIK3CB, PIK3R1, PIK3R2, SYK, TYROBP.
- KLRD1 is functionally linked, without direction, to [same complex] KLRC2, KLRC3, KLRC4, NKG2C.